Curated chemical-gene interactions, Comparative Toxicogenomics Database
Organism: Sus scrofa

The compound results in increased expression of mRNA:
- FOXO1, PPARG (PMID 17851734)

The compound results in decreased expression of mRNA:
- SIRT1 (PMID 17851734)

Effects on cell and tissue processes:
- [Bungarotoxins affects metabolic process] which results in increased abundance of the compound, in Serum (PMID 34343594)

Compound: Niacinamide (MeSH D009536)
